KYAT1 (cysteine conjugate-beta lyase, cytoplasmic)
Signalling relations curated in SPIKE. Organism: Homo sapiens.

- Interacts with: GIGYF1 (IP) [PMID 16713569]